# protein SMG5
KEGG ortholog K11125
Symbol: SMG5, EST1B

Pathways:
  mRNA surveillance pathway (map03015)

Functional classification:
  KEGG Orthology (KO) > Brite Hierarchies > Protein families: genetic information processing > Messenger RNA biogenesis
  KEGG Orthology (KO) > Brite Hierarchies > Protein families: genetic information processing > DNA replication proteins
  Messenger RNA biogenesis > Eukaryotic type > mRNA surveillance and transport factors > Surveillance factors > Other surveillance factors
  Messenger RNA biogenesis > Eukaryotic type > mRNA surveillance and transport factors > mRNA cycle factors > Common to processing body (P body) and stress granule
  DNA replication proteins > Eukaryotic type > DNA Replication Termination Factors > Telomerase complex (animals)

Genes in model organisms:
  Homo sapiens (human): SMG5
  Mus musculus (house mouse): Smg5
  Drosophila melanogaster (fruit fly): Smg5
  Rattus norvegicus (rat): Smg5l1, Smg5
  Danio rerio (zebrafish): smg5

References:
  Glavan F et al. Structures of the PIN domains of SMG6 and SMG5 reveal a nuclease within the mRNA surveillance complex. EMBO J 25:5117-25 (2006) doi:10.1038/sj.emboj.7601377
